Graphical model of IL-1B activation of signaling pathways leading to acquisition of resistance to cisplatin in breast cancer cells
IL-1β Inflammatory Cytokine-Induced TP63 Isoform ∆NP63α Signaling Cascade Contributes to Cisplatin Resistance in Human Breast Cancer Cells. Mónica G. Mendoza-Rodríguez, et al. Int J Mol Sci. 2019 Jan;20(2):270. PMC6358904, Figure 4

Graphical model of IL-1β activation of signaling pathways leading to acquisition of resistance to cisplatin in breast cancer cells. Triggering of the IL-1β/IL-1RI/β-catenin pathway by IL-1β induces the activity of downstream effectors phosphoinositide 3-kinase (PI3K)/protein kinase B (AKT) [], leading to translocation of β-catenin to the nucleus and regulation of proteins that participate in the acquisition of resistance to cisplatin. The induced upregulation of ΔNp63α regulates the expression of cell survival (pEFGR) and DNA damage response (Wip1 and ATM) proteins. At the same time, the increased levels of ΔNP63α activate EGFR, which, through a feed-back loop, maintains PI3K/AKT activity and the continuity of the downstream signaling initiated by IL-1β, which leads to resistance to cisplatin. However, if ΔNP63α overexpression is hampered by silencing its mRNA (shRNAP63α), the lower levels of ΔNP63α expressed in the cells will not be sufficient to maintain high levels of Wip1, thereby increasing ATM levels and the sensitivity to cisplatin. Dashed arrows indicate indirect positive modulation in the pathway that was previously reported [,]. The link between low levels of ΔNp63α and Wip1 is represented in the figure with a dashed line because the step(s) leading to decreased levels of Wip1 are not yet well identified.

Automatic matches of the figure's words to Homo sapiens gene names (unchecked): IL1B, EGFR, CTNNB1, TP63, ATM
